MNXR168441: reaction in the MetaNetX namespace

Reaction: (2E,6E)-omega-hydroxy-farnesol + NADP(+) + H2O = H(+) + (2E,6E)-farnesol + O2 + NADPH
Mass and charge balanced.
Compounds:
- (2E,6E)-omega-hydroxy-farnesol (MNXM146676; chebi:83951), C15H26O2, charge 0, SMILES C/C(=C\CC/C(C)=C/CC/C(C)=C/CO)CO
- NADP(+) (MNXM5; chebi:58349), C21H25N7O17P3, charge -3, SMILES NC(=O)C1=CC=C[N+]([C@@H]2O[C@H](COP(=O)([O-])OP(=O)([O-])OC[C@H]3O[C@@H](N4C=NC5=C4N=CN=C5N)[C@H](OP(=O)([O-])[O-])[C@@H]3O)[C@@H](O)[C@H]2O)=C1
- H2O (WATER; mnx:WATER), H2O, charge 0, SMILES [H]O[H]
- H(+) (MNXM1; mnx:PROTON), H, charge 1, SMILES [H+]
- (2E,6E)-farnesol (MNXM727075; chebi:16619), C15H26O, charge 0, SMILES CC(C)=CCC/C(C)=C/CC/C(C)=C/CO
- O2 (MNXM735438; chebi:15379), O2, charge 0, SMILES O=O
- NADPH (MNXM738702; chebi:57783), C21H26N7O17P3, charge -4, SMILES NC(=O)C1=CN([C@@H]2O[C@H](COP(=O)([O-])OP(=O)([O-])OC[C@H]3O[C@@H](N4C=NC5=C4N=CN=C5N)[C@H](OP(=O)([O-])[O-])[C@@H]3O)[C@@H](O)[C@H]2O)C=CC1

The same reaction in each source database:
- Rhea 43984: (2E,6E)-farnesol + NADPH + O2 + H(+) = (2E,6E)-omega-hydroxy-farnesol + NADP(+) + H2O
